MNXR135412: CHLREDRAFT_121409 hypothetical protein  [SP:A8JB38_CHLRE]

Reaction: cis-3-chloroprop-2-en-1-ol = cis-3-Chloroallyl aldehyde
Not balanced or not checked.
EC numbers: 1.1.1.1 (alcohol dehydrogenase)

The same reaction in each source database:
- ModelSEED rxn06889 (CHLREDRAFT_121409 hypothetical protein  [SP:A8JB38_CHLRE]; CHLREDRAFT_121409 hypothetical protein [SP:A8JB38_CHLRE]; R_R05234_c): cis-3-Chloro-2-propene-1-ol = 2 H+ + cis-3-Chloroallyl aldehyde
